Organism: Bartonella quintana (strain Toulouse) (Rochalimaea quintana)

Sub-pathway: CoA from (R)-pantothenate
Step 4 of 5: Phosphopantetheine adenylyltransferase, gene coaD (BQ07840), UniProt Q6FZG1, EC 2.7.7.3
  (R)-4'-phosphopantetheine + ATP + H(+) = 3'-dephospho-CoA + diphosphate [RHEA:19801]
  Cofactors: Mg(2+)
  Location: Cytoplasm
  Function: Reversibly transfers an adenylyl group from ATP to 4'-phosphopantetheine, yielding dephospho-CoA (dPCoA) and pyrophosphate.
  Evidence for the pathway: by sequence model
Step 5 of 5: Dephospho-CoA kinase, gene coaE (BQ00040), UniProt Q6G1B3, EC 2.7.1.24
  3'-dephospho-CoA + ATP = ADP + CoA + H(+) [RHEA:18245]
  Location: Cytoplasm
  Evidence for the pathway: by sequence model

Pathway: coenzyme A biosynthesis (cofactor biosynthesis) in Bartonella quintana (strain Toulouse) (Rochalimaea quintana).
